Reaction: H2O + Xylohexaose <-> beta-D-Xylose + Xylopentaose (SABIO-RK)

Talaromyces emersonii: xylan 1,4-beta-xylosidase (EC 3.2.1.37).
  - H2O + Xylohexaose => Xylopentaose + beta-D-Xylose; rate law Michaelis-Menten; recombinant; pH 4, 40 °C; concentration(Xylohexaose) 0.0001 to 0.001 M, kcat 0.0029 ± 0.0002 s^-1, Km(Xylohexaose) 9e-05 ± 2e-06 M
Trichoderma reesei: xylan 1,4-beta-xylosidase (EC 3.2.1.37).
  - Xylohexaose + H2O => beta-D-Xylose + Xylopentaose; rate law Michaelis-Menten; recombinant; pH 4, 40 °C; Km(Xylohexaose) 8e-05 ± 3e-06 M, kcat 0.002 ± 0.0002 s^-1, concentration(Xylohexaose) 0.0001 to 0.001 M